Curated chemical-gene interactions, Comparative Toxicogenomics Database
Organism: Homo sapiens

The compound results in decreased secretion of protein:
- CXCL10 (PMID 36009428)

Effects on cell and tissue processes:
- the compound results in increased apoptotic process, in Leukocytes, Mononuclear, Tumor Cells, Cultured (PMID 36009428)
- the compound results in decreased cell population proliferation, in Leukocytes, Mononuclear, Tumor Cells, Cultured (PMID 36009428)
- the compound results in decreased cellular metabolic process, in Leukocytes, Mononuclear, Tumor Cells, Cultured (PMID 36009428)
- the compound results in increased necrotic cell death, in Leukocytes, Mononuclear, Tumor Cells, Cultured (PMID 36009428)

Compound: N4-(9-ethyl-9H-carbazol-3-yl)-N2-(3-morpholin-4-ylpropyl)-pyrimidine-2,4-diamine (MeSH C572775)
